Regulator: TFAP2B
Type: protein
Organism: Homo sapiens
Identifier: Q92481
Protein name: Transcription factor AP-2-beta

Targets:
1. TFAP2B stabilizes TP53 by binding. PMID 21556774
2. TFAP2B increases the expression of CRYAB by transcriptional regulation. PMID 21556774
3. TFAP2B increases the expression of PTGDS by transcriptional regulation (indirect). PMID 15743775
4. TFAP2B represses the expression of ADIPOQ by transcriptional regulation (indirect). PMID 19325541